SDC1
Organism: Homo sapiens
Protein name: Syndecan-1

Ligands in cell-cell communication lists:
1. THBS1 (Thrombospondin-1): listed by Baccin 2019 (via LIANA), CellChatDB (via LIANA), CellChatDB v2, CellTalkDB, Cellinker (via LIANA), ConnectomeDB2025, EMBRACE (via LIANA), LIANA consensus, LRdb, NicheNet v1, NicheNet v2, OmniPath ligrecextra, Ramilowski 2015, Raredon 2019, connectomeDB2020, iTALK; THBS signalling; ecm-receptor; KEGG: hsa04512; secreted ligand; inferred from the human pair; literature supported; stimulation; Matrix glycoproteins; PMID 11257118, 1969657
2. MDK (Midkine): listed by Baccin 2019 (via LIANA), CellChatDB (via LIANA), CellChatDB v2, CellTalkDB, Cellinker (via LIANA), ConnectomeDB2025, EMBRACE (via LIANA), LIANA consensus, LRdb, NicheNet v1, NicheNet v2, OmniPath ligrecextra, Ramilowski 2015, connectomeDB2020, iTALK; MK signalling; secreted signaling; secreted ligand; inferred from the human pair; literature supported; predicted; PMID 28356350, 9089390, 15226297, 16713569
3. CCL5 (C-C motif chemokine 5): listed by Baccin 2019 (via LIANA), CellTalkDB, Cellinker (via LIANA), ConnectomeDB2025, EMBRACE (via LIANA), ICELLNET v2, LIANA consensus, LRdb, NicheNet v1, NicheNet v2, OmniPath ligrecextra, Ramilowski 2015, connectomeDB2020, iTALK; Cell adhesion; secreted ligand; literature supported; predicted; cytokine; PMID 14637022, 16189514, 8573157, 12270118
4. FGF2 (Fibroblast growth factor 2): listed by Baccin 2019 (via LIANA), CellTalkDB, Cellinker (via LIANA), ConnectomeDB2025, EMBRACE (via LIANA), ICELLNET v2, LIANA consensus, LRdb, NicheNet v1, NicheNet v2, OmniPath ligrecextra, Ramilowski 2015, connectomeDB2020, iTALK; Cell adhesion; secreted ligand; literature supported; predicted; growth factor; PMID 8609172, 8621465, 16982797, 15226297, 1969657, 19802384
5. HGF (Hepatocyte growth factor): listed by Baccin 2019 (via LIANA), CellTalkDB, Cellinker (via LIANA), ConnectomeDB2025, EMBRACE (via LIANA), ICELLNET v2, LIANA consensus, LRdb, NicheNet v1, NicheNet v2, OmniPath ligrecextra, Ramilowski 2015, connectomeDB2020, iTALK; Cell adhesion; secreted ligand; literature supported; predicted; growth factor; PMID 11830493
6. PTN (Pleiotrophin): listed by Baccin 2019 (via LIANA), CellChatDB (via LIANA), CellChatDB v2, CellTalkDB, Cellinker (via LIANA), ConnectomeDB2025, EMBRACE (via LIANA), LIANA consensus, LRdb, NicheNet v1, NicheNet v2, OmniPath ligrecextra, Ramilowski 2015, iTALK; PTN signalling; secreted signaling; inferred from the human pair; literature supported; predicted; PMID 28356350, 25620911, 15226297, 7592855, 8175719, 16713569
7. SLIT2 (Slit homolog 2 protein): listed by Baccin 2019 (via LIANA), CellTalkDB, Cellinker (via LIANA), EMBRACE (via LIANA), HPMR (via LIANA), LIANA consensus, LRdb, NicheNet v1, NicheNet v2, OmniPath ligrecextra, Ramilowski 2015, Raredon 2019, connectomeDB2020, iTALK; secreted ligand; literature supported; stimulation; SLIT; PMID 10102268, 15130495, 14761655
8. SLIT1 (Slit homolog 1 protein): listed by Baccin 2019 (via LIANA), Cellinker (via LIANA), EMBRACE (via LIANA), HPMR (via LIANA), LIANA consensus, LRdb, NicheNet v1, NicheNet v2, OmniPath ligrecextra, Ramilowski 2015, connectomeDB2020, iTALK; secreted ligand; literature supported; stimulation; PMID 10433822, 14761655
9. TNC (Tenascin): listed by CellChatDB (via LIANA), CellChatDB v2, CellTalkDB, EMBRACE (via LIANA), LIANA consensus, LRdb, NicheNet v1, NicheNet v2, OmniPath ligrecextra, Ramilowski 2015, iTALK; TENASCIN signalling; ecm-receptor; KEGG: hsa04512; putative; stimulation; PMID 32196115
10. LACRT (Extracellular glycoprotein lacritin): listed by CellTalkDB, Cellinker (via LIANA), ConnectomeDB2025, LIANA consensus, LRdb, NicheNet v2, OmniPath ligrecextra, Ramilowski 2015, connectomeDB2020, iTALK; secreted ligand; literature supported; PMID 16982797, 23504321
11. LPL (Lipoprotein lipase): listed by CellTalkDB, Cellinker (via LIANA), EMBRACE (via LIANA), LIANA consensus, LRdb, NicheNet v2, OmniPath ligrecextra, Ramilowski 2015, connectomeDB2020, iTALK; secreted ligand; literature supported; PMID 9294130, 31543446
12. HMGB1 (High mobility group protein B1): listed by CellTalkDB, ConnectomeDB2025, LIANA consensus, LRdb, NicheNet v2, OmniPath ligrecextra, Ramilowski 2015, connectomeDB2020, iTALK; secreted ligand; inferred from the human pair; literature supported; PMID 1369684
13. HSPG2 (Basement membrane-specific heparan sulfate proteoglycan core protein): listed by Baccin 2019 (via LIANA), CellTalkDB, EMBRACE (via LIANA), LIANA consensus, LRdb, NicheNet v2, OmniPath ligrecextra, Ramilowski 2015, iTALK; putative; PMID 32196115
14. LAMA5 (Laminin subunit alpha-5): listed by CellTalkDB, EMBRACE (via LIANA), LIANA consensus, LRdb, NicheNet v2, OmniPath ligrecextra, Ramilowski 2015, iTALK; putative; PMID 32196115
15. COL1A1 (Collagen alpha-1(I) chain): listed by CellChatDB (via LIANA), CellChatDB v2, Cellinker (via LIANA), LIANA consensus, NicheNet v1, NicheNet v2, OmniPath ligrecextra; COLLAGEN signalling; ecm-receptor; KEGG: hsa04512; stimulation; PMID 1969657
16. CXCL8 (Interleukin-8): listed by CellTalkDB, Cellinker (via LIANA), ConnectomeDB2025, LIANA consensus, NicheNet v2, OmniPath ligrecextra, connectomeDB2020; secreted ligand; inferred from the human pair; PMID 12902511
17. FN1 (Fibronectin): listed by CellChatDB (via LIANA), CellChatDB v2, Cellinker (via LIANA), LIANA consensus, NicheNet v1, NicheNet v2, OmniPath ligrecextra; FN1 signalling; ecm-receptor; KEGG: hsa04512; stimulation; PMID 1969657
18. ANGPTL4 (Angiopoietin-related protein 4): listed by CellChatDB (via LIANA), CellChatDB v2, Cellinker (via LIANA), ConnectomeDB2025, LIANA consensus, NicheNet v2; ANGPTL signalling; secreted signaling; inferred from the human pair; PMID 29017031
19. COL2A1 (Collagen alpha-1(II) chain): listed by CellChatDB (via LIANA), CellChatDB v2, LIANA consensus, NicheNet v1, NicheNet v2, OmniPath ligrecextra; COLLAGEN signalling; ecm-receptor; KEGG: hsa04512; stimulation
20. COMP (Cartilage oligomeric matrix protein): listed by CellChatDB (via LIANA), CellChatDB v2, LIANA consensus, NicheNet v1, NicheNet v2, OmniPath ligrecextra; THBS signalling; ecm-receptor; KEGG: hsa04512; stimulation
21. THBS2 (Thrombospondin-2): listed by CellChatDB (via LIANA), CellChatDB v2, Cellinker (via LIANA), LIANA consensus, NicheNet v2, OmniPath ligrecextra; THBS signalling; ecm-receptor; KEGG: hsa04512; stimulation; PMID 1969657
22. THBS4 (Thrombospondin-4): listed by CellChatDB (via LIANA), CellChatDB v2, Cellinker (via LIANA), LIANA consensus, NicheNet v2, OmniPath ligrecextra; THBS signalling; ecm-receptor; KEGG: hsa04512; stimulation; PMID 1969657
23. COL1A2 (Collagen alpha-2(I) chain): listed by CellChatDB (via LIANA), CellChatDB v2, Cellinker (via LIANA), LIANA consensus, OmniPath ligrecextra; COLLAGEN signalling; ecm-receptor; KEGG: hsa04512; stimulation; PMID 1969657
24. TNN (Tenascin-N): listed by CellChatDB (via LIANA), CellChatDB v2, LIANA consensus, NicheNet v2, OmniPath ligrecextra; TENASCIN signalling; ecm-receptor; KEGG: hsa04512; stimulation
25. TNR (Tenascin-R): listed by CellChatDB (via LIANA), CellChatDB v2, LIANA consensus, NicheNet v2, OmniPath ligrecextra; TENASCIN signalling; ecm-receptor; KEGG: hsa04512; stimulation
26. TNXB (Tenascin-X): listed by CellChatDB (via LIANA), CellChatDB v2, LIANA consensus, NicheNet v2, OmniPath ligrecextra; TENASCIN signalling; ecm-receptor; KEGG: hsa04512; stimulation
27. COL4A1 (Collagen alpha-1(IV) chain): listed by CellChatDB (via LIANA), CellChatDB v2, LIANA consensus, OmniPath ligrecextra; COLLAGEN signalling; ecm-receptor; KEGG: hsa04512; stimulation
28. COL4A2 (Collagen alpha-2(IV) chain): listed by CellChatDB (via LIANA), CellChatDB v2, LIANA consensus, OmniPath ligrecextra; COLLAGEN signalling; ecm-receptor; KEGG: hsa04512; stimulation
29. COL4A3 (Collagen alpha-3(IV) chain): listed by CellChatDB (via LIANA), CellChatDB v2, LIANA consensus, OmniPath ligrecextra; COLLAGEN signalling; ecm-receptor; KEGG: hsa04512
30. COL4A4 (Collagen alpha-4(IV) chain): listed by CellChatDB (via LIANA), CellChatDB v2, LIANA consensus, OmniPath ligrecextra; COLLAGEN signalling; ecm-receptor; KEGG: hsa04512; stimulation
31. COL4A5 (Collagen alpha-5(IV) chain): listed by CellChatDB (via LIANA), CellChatDB v2, LIANA consensus, OmniPath ligrecextra; COLLAGEN signalling; ecm-receptor; KEGG: hsa04512
32. COL4A6 (Collagen alpha-6(IV) chain): listed by CellChatDB (via LIANA), CellChatDB v2, LIANA consensus, OmniPath ligrecextra; COLLAGEN signalling; ecm-receptor; KEGG: hsa04512; stimulation
33. COL6A1 (Collagen alpha-1(VI) chain): listed by CellChatDB (via LIANA), CellChatDB v2, LIANA consensus, OmniPath ligrecextra; COLLAGEN signalling; ecm-receptor; KEGG: hsa04512; stimulation
34. COL6A2 (Collagen alpha-2(VI) chain): listed by CellChatDB (via LIANA), CellChatDB v2, LIANA consensus, OmniPath ligrecextra; COLLAGEN signalling; ecm-receptor; KEGG: hsa04512; stimulation
35. COL6A3 (Collagen alpha-3(VI) chain): listed by CellChatDB (via LIANA), CellChatDB v2, LIANA consensus, OmniPath ligrecextra; COLLAGEN signalling; ecm-receptor; KEGG: hsa04512; stimulation
36. COL6A5 (Collagen alpha-5(VI) chain): listed by CellChatDB (via LIANA), CellChatDB v2, LIANA consensus, OmniPath ligrecextra; COLLAGEN signalling; ecm-receptor; KEGG: hsa04512
37. COL6A6 (Collagen alpha-6(VI) chain): listed by CellChatDB (via LIANA), CellChatDB v2, LIANA consensus, OmniPath ligrecextra; COLLAGEN signalling; ecm-receptor; KEGG: hsa04512; stimulation
38. COL9A1 (Collagen alpha-1(IX) chain): listed by CellChatDB (via LIANA), CellChatDB v2, LIANA consensus, OmniPath ligrecextra; COLLAGEN signalling; ecm-receptor; KEGG: hsa04512
39. COL9A2 (Collagen alpha-2(IX) chain): listed by CellChatDB (via LIANA), CellChatDB v2, LIANA consensus, OmniPath ligrecextra; COLLAGEN signalling; ecm-receptor; KEGG: hsa04512
40. COL9A3 (Collagen alpha-3(IX) chain): listed by CellChatDB (via LIANA), CellChatDB v2, LIANA consensus, OmniPath ligrecextra; COLLAGEN signalling; ecm-receptor; KEGG: hsa04512
41. THBS3 (Thrombospondin-3): listed by CellChatDB (via LIANA), CellChatDB v2, Cellinker (via LIANA), OmniPath ligrecextra; THBS signalling; ecm-receptor; KEGG: hsa04512; stimulation; PMID 1969657
42. AGRP (Agouti-related protein): listed by Cellinker (via LIANA), ConnectomeDB2025, LIANA consensus; inferred from the human pair; PMID 11461706
43. IL8: listed by LRdb, Ramilowski 2015, iTALK; literature supported; cytokine; PMID 12902511
44. MMP7 (Matrilysin): listed by CellTalkDB, LIANA consensus, NicheNet v2; PMID 26934670
45. COL5A1 (Collagen alpha-1(V) chain): listed by Cellinker (via LIANA), NicheNet v2
46. COL5A2 (Collagen alpha-2(V) chain): listed by Cellinker (via LIANA), NicheNet v2
47. COL5A3 (Collagen alpha-3(V) chain): listed by Cellinker (via LIANA), NicheNet v2
48. ITGB1 (Integrin beta-1): listed by Cellinker (via LIANA), NicheNet v1; predicted
49. APOB (Apolipoprotein B-100): listed by NicheNet v1; predicted
50. APOE (Apolipoprotein E): listed by NicheNet v1; predicted
51. APP (Amyloid-beta precursor protein): listed by NicheNet v1; predicted
52. COL3A1 (Collagen alpha-1(III) chain): listed by Cellinker (via LIANA)
53. CTSG (Cathepsin G): listed by NicheNet v1; predicted
54. EFNB2 (Ephrin-B2): listed by NicheNet v1; predicted
55. ITGA2 (Integrin alpha-2): listed by Cellinker (via LIANA)
56. LAMB1 (Laminin subunit beta-1): listed by NicheNet v1; predicted
57. MMP14 (Matrix metalloproteinase-14): listed by NicheNet v2
58. PECAM1 (Platelet endothelial cell adhesion molecule): listed by NicheNet v1; predicted
59. SCGB3A2 (Secretoglobin family 3A member 2): listed by ConnectomeDB2025; PMID 30526845
60. SPP1 (Osteopontin): listed by NicheNet v1; predicted
61. TF (Serotransferrin): listed by NicheNet v1; predicted
62. TNFSF13 (Tumor necrosis factor ligand superfamily member 13): listed by ConnectomeDB2025; PMID 15846369
63. VTN (Vitronectin): listed by NicheNet v1; predicted